1-beta-D-galactosyl-2,3-didodecanoyl-sn-glycerol + H2O = 1-beta-D-galactosyl-dodecanoyl-sn-glycerol + dodecanoate + H(+)
Rhea reaction RHEA:48536

Left side:
- 1-beta-D-galactosyl-2,3-didodecanoyl-sn-glycerol [2,3-di-O-dodecanoyl-1-O-β-D-galactopyranosyl-sn-glycerol]: CHEBI:90342; formula C33H62O10, charge 0; SMILES CCCCCCCCCCCC(=O)OC[C@@H](CO[C@@H]1O[C@H](CO)[C@H](O)[C@H](O)[C@H]1O)OC(=O)CCCCCCCCCCC
- H2O [water]: CHEBI:15377; formula H2O, charge 0; SMILES O
Right side:
- 1-beta-D-galactosyl-dodecanoyl-sn-glycerol [1-(β-D-galactosyl)-monododecanoyl-sn-glycerol]: CHEBI:90514; formula C21H40O9, charge 0; SMILES *OC[C@@H](CO[C@@H]1O[C@H](CO)[C@H](O)[C@H](O)[C@H]1O)O*
- dodecanoate: CHEBI:18262; formula C12H23O2, charge -1; SMILES CCCCCCCCCCCC(=O)[O-]
- H(+) [hydron]: CHEBI:15378; formula H, charge 1; SMILES [H+]
Reaction SMILES (left to right): CCCCCCCCCCCC(=O)OC[C@@H](CO[C@@H]1O[C@H](CO)[C@H](O)[C@H](O)[C@H]1O)OC(=O)CCCCCCCCCCC.[H]O[H]>>*OC[C@@H](CO[C@@H]1O[C@H](CO)[C@H](O)[C@H](O)[C@H]1O)O*.CCCCCCCCCCCC(=O)[O-].[H+]
Status: approved, chemically balanced.

Enzymes curated in Swiss-Prot (7 proteins, 7 organisms):
- Homo sapiens (Human): PNLIPRP2, Pancreatic lipase-related protein 2 (P54317; physiological direction left-to-right; experimental; PMID:17401110)
- Bos taurus (Bovine): PNLIPRP2, Pancreatic lipase-related protein 2 (A5PK46; physiological direction left-to-right; by similarity)
- Cavia porcellus (Guinea pig): PNLIPRP2, Pancreatic lipase-related protein 2 (P81139; physiological direction left-to-right; by similarity)
- Mus musculus (Mouse): Pnliprp2, Pancreatic lipase-related protein 2 (P17892; physiological direction left-to-right; by similarity)
- Myocastor coypus (Coypu) (Mus coypus): PNLIPRP2, Pancreatic lipase-related protein 2 (Q64424; physiological direction left-to-right; by similarity)
- Rattus norvegicus (Rat): Pnliprp2, Pancreatic lipase-related protein 2 (P54318; physiological direction left-to-right; by similarity)
- Sus scrofa (Pig): PNLIPRP2, Pancreatic lipase-related protein 2 (D7EZN2; physiological direction left-to-right; by similarity)

Literature: PMID:17401110
